Reaction: Methylitaconate <-> Dimethylmaleate (SABIO-RK)
Pathways: C5-branched dibasic acid metabolism; Microbial metabolism in diverse environments; Nicotinate and Nicotinamide metabolism
KEGG Reaction: R03070